RHEA:64124: N-hexadecanoyl-L-phenylalanine + H2O = hexadecanoate + L-phenylalanine

Left side:
- N-hexadecanoyl-L-phenylalanine [N-palmitoyl-L-phenylalanine(1−)]: CHEBI:149699; formula C25H40NO3, charge -1; SMILES CCCCCCCCCCCCCCCC(=O)N[C@@H](Cc1ccccc1)C(=O)[O-]
- H2O [water]: CHEBI:15377; formula H2O, charge 0; SMILES O
Right side:
- hexadecanoate: CHEBI:7896; formula C16H31O2, charge -1; SMILES CCCCCCCCCCCCCCCC(=O)[O-]
- L-phenylalanine [L-phenylalanine zwitterion]: CHEBI:58095; formula C9H11NO2, charge 0; SMILES [NH3+][C@@H](Cc1ccccc1)C(=O)[O-]
Reaction SMILES (left to right): CCCCCCCCCCCCCCCC(=O)N[C@@H](CC1=CC=CC=C1)C(=O)[O-].[H]O[H]>>CCCCCCCCCCCCCCCC(=O)[O-].[NH3+][C@@H](CC1=CC=CC=C1)C(=O)[O-]
Status: approved, chemically balanced.
Gene Ontology function: GO:0004046 aminoacylase activity
Specific form of: an N-acyl-L-phenylalanine + H2O = L-phenylalanine + a fatty acid (RHEA:64112)

Enzymes curated in Swiss-Prot (7 proteins, 6 organisms):
- Mus musculus (Mouse): Pm20d1, N-fatty-acyl-amino acid synthase/hydrolase PM20D1 (Q8C165; physiological direction left-to-right; experimental; PMID:32271712)
- Bos taurus (Bovine): PM20D1, N-fatty-acyl-amino acid synthase/hydrolase PM20D1 (Q2T9M7; physiological direction left-to-right; by similarity)
- Danio rerio (Zebrafish) (Brachydanio rerio): pm20d1.2, N-fatty-acyl-amino acid synthase/hydrolase PM20D1.2 (Q08BB2; physiological direction left-to-right; by similarity); pm20d1.1, N-fatty-acyl-amino acid synthase/hydrolase PM20D1.1 (Q32LT9; physiological direction left-to-right; by similarity)
- Gallus gallus (Chicken): PM20D1, N-fatty-acyl-amino acid synthase/hydrolase PM20D1 (Q5ZL18; physiological direction left-to-right; by similarity)
- Homo sapiens (Human): PM20D1, N-fatty-acyl-amino acid synthase/hydrolase PM20D1 (Q6GTS8; physiological direction left-to-right; by similarity)
- Xenopus tropicalis (Western clawed frog) (Silurana tropicalis): pm20d1, N-fatty-acyl-amino acid synthase/hydrolase PM20D1 (Q08BT9; physiological direction left-to-right; by similarity)

Literature: PMID:32271712
